Pathway figure: Comparison of the Transcriptional Profiles of Melanocytes from Dark and Light Skinned Individuals under Basal Conditions and Following Ultraviolet-B Irradiation
Paper: Comparison of the Transcriptional Profiles of Melanocytes from Dark and Light Skinned Individuals under Basal Conditions and Following Ultraviolet-B Irradiation. Saioa López, et al. PLoS One. 2015;10(8):e0134911. PMC4526690, F3
Candidate Homo sapiens genes, from OCR of the figure and alias matching: MDM2, RPL5, RPL11

Caption: . Proposed mechanism for the involvement of ribosomal proteins, MDM2 and p53 signaling pathway in the response to UVB irradiation.
